KCNIP3 (Homo sapiens): relations recorded in Comparative Toxicogenomics Database
Pathway Commons computed the links between genes from records about chemicals. Many just mean that two genes share a chemical or a treatment in the cited papers.

KCNIP3 has its expression controlled by SIRT1 [PMID 30503815]; SOD1 [PMID 30503815].
KCNIP3 has its state changed by SOD1 [PMID 30503815].
KCNIP3 is affected by 2,2',5,5'-tetrachlorobiphenyl [PMID 36804509]; 2-palmitoylglycerol [PMID 37199045]; Aflatoxin B2 alpha [PMID 30157460]; Arsenic [PMID 32525701, 36861143]; CGP 52608 [PMID 28238834]; Manganese [PMID 17175027]; N(alpha)-methyl-L-tryptophan [PMID 31054353]; N-benzyloxycarbonyl-L-leucyl-L-leucyl-L-leucinal [PMID 30503815]; Resveratrol [PMID 23557933, 30503815]; S-(1,2-dichlorovinyl)-L-cysteine [PMID 35811015]; aflatoxin B1 [PMID 27153756, 30157460]; aristolochic acid A [PMID 33212167]; benzo[a]pyrene [PMID 27901495, 30157460]; benzo[e]pyrene [PMID 30157460]; butanal [PMID 26079696]; cadmium atom [PMID 35301059]; genistein [PMID 18847459]; lead(0) [PMID 19921347]; lipopolysaccharide [PMID 35811015]; manganese(II) chloride [PMID 17175027]; methapyrilene [PMID 30157460]; pentanal [PMID 26079696]; silicon dioxide [PMID 34973136]; sulforaphane [PMID 31838189]; valproic acid [PMID 29154799].
KCNIP3 is affected by zoledronic acid [PMID 24714768].
KCNIP3 is in a complex with RORA.